# Prdx6 (peroxiredoxin 6)

Organism: Rattus norvegicus
Source: PhosphoSitePlus regulatory sites

Modified sites with a known effect (1):
- T177 phosphorylation: TASNPVAtPVDWKKG | domain 1-cysPrx_C | function: intracellular localization; enzymatic activity, induced | PMID 19140803; 38287382

Protein type: Amino Acid Metabolism - phenylalanine; EC 1.11.1.15; EC 1.11.1.9; Energy Metabolism - methane; Oxidoreductase; Phospholipase
UniProt: O35244
